Pathway figure: Key signals mediating progenitor fate decisions during hepatogenesis
Paper: Orchestrating liver development. Miriam Gordillo, et al. Development. 2015 Jun 15;142(12):2094-2108. PMC4483763, F5
Candidate Homo sapiens genes, from OCR of the figure and alias matching: HGF, OSM, NODAL

Caption: Key signals mediating progenitor fate decisions during hepatogenesis. (A) Activation of Nodal signaling in the embryonic epiblast (Ep) lineage initiates mesendoderm (ME) formation. In Xenopus and zebrafish, maternal signals activate this pathway. In mice, Nodal, BMP4 and WNT3 act in a reinforcing loop to activate Nodal and induce ME. Subsequently, high levels of Nodal signaling establish the endoderm regulatory network leading to the segregation of, and commitment to, definitive endoderm (DE), while FGF and BMP drive mesoderm (M) formation by antagonizing Nodal signaling. (B) The graded activity of Wnt, FGF and BMP signaling patterns the endoderm along the AP axis to generate posterior foregut precursors (PFG) with hepato-pancreatic potential that can be distinguished from anterior foregut [AFG; deriving lung (L) and thyroid (T)] and midgut-hindgut [MG-HG; deriving intestine (I)] progenitors. P represents pancreatic progenitors. (C) FGF-MAPK, BMP and Wnt signaling positively regulate hepatic specification to generate hepatoblasts (Hb), although the role of Wnt at this stage of liver development has not been demonstrated in mammals (indicated by dashed box). (D) Hepatoblast differentiation into cholangiocytes (Ch) and hepatocytes (H), and the final maturation of these cells, is regulated by a wide array of signaling pathways that display complex cross-regulation. These pathways also influence the 3D structural organization of the liver and define its zonal characteristics. The corresponding developmental stages are indicated beneath the scheme.
